Phenanthrolines
Homo sapiens, Comparative Toxicogenomics Database, MeSH D010618

Interactions in context:
- [Phenanthrolines binds to and results in decreased activity of AHR protein] inhibits the reaction [Hexachlorobenzene results in increased phosphorylation of and results in increased activity of MAPK1 protein] (PMID 21205633)
- [Phenanthrolines binds to and results in decreased activity of AHR protein] inhibits the reaction [Hexachlorobenzene results in increased phosphorylation of and results in increased activity of MAPK3 protein] (PMID 21205633)
- [Phenanthrolines binds to and results in decreased activity of AHR protein] inhibits the reaction [Hexachlorobenzene results in increased phosphorylation of and results in increased activity of STAT5B protein] (PMID 21205633)
- [Phenanthrolines binds to and results in decreased activity of AHR protein] which results in decreased susceptibility to Hexachlorobenzene (PMID 21205633)
